Prostanoid ligand receptors

Organism: Homo sapiens
Source: Reactome R-HSA-391908

Parent pathway: Eicosanoid ligand-binding receptors

Fatty acid cyclo-oxygenase (COX) converts arachidonic acid to prostaglandin H2 (PGH2) from which the prostanoids PGD2, PGE2, PGF2alpha, PGI2 (prostacyclin) and thromboxane A2 (TXA2) are derived. Based on the agonist potencies, five prostanoid receptors are recognized and correspondingly named DP, EP, FP, IP and TP receptors (Coleman RA et al, 1994). Additionally, EP receptors contains four subtypes, termed EP1, EP2, EP3 and EP4; the DP receptor also has two subtypes, DP1 and DP2 (CRTH2).
PMID: 7938166

Steps (the source gives no order):

1. EP1 receptor can bind PGE2
The EP1 protein (Funk CD et al, 1993) is one of four receptors identified for prostaglandin E2 (PGE2). The effects of PGE2 are mediated through the G protein g alpha q/11 subunits and the subsequent phosphatidylinositol-calcium second messenger system (Funk CD et al, 1993).
Equation: PTGER1 [plasma membrane] + PGE2 [extracellular region] => PTGER1:PGE2 [plasma membrane]
Where:
  PGE2 = prostaglandin E2(1-)
  PTGER1:PGE2 = complex of PTGER1, PGE2
PMID: 8253813

2. EP3 receptor can bind PGE2
EP3 receptor mRNA are subject to alternative splicing at their 3'-ends and, to date, six expressed protein isoforms have been found in man (Yang J et al, 1994; Schmid A et al, 1995). These isoforms (not annotated here) differ in their G-protein coupling thereby contributing to the wide spectrum of EP3 actions: contraction of smooth muscle, enhancement of platelet aggregation, inhibition of autonomic neurotransmitter release, inhibition of gastric acid secretion, and inhibition of fat cell lipolysis.
Equation: PTGER3 [plasma membrane] + PGE2 [extracellular region] => PTGER3:PGE2 [plasma membrane]
Where:
  PTGER3:PGE2 = complex of PTGER3, PGE2
PMID: 7883006, 8117308, 7532011

3. EP2 and EP4 receptors can bind PGE2
Once activated by PGE2, the EP2 (Regan JW et al, 1994) receptor:ligand complex can mediate downstream effects by coupling to the G protein alpha s subunit and activate adenylyl cyclase (Schwaner I et al, 1995). EP4 receptors (Bastien L et al, 1994) are present on smooth muscle cells and their effects are mediated via coupling to G protein alpha s subunit and subsequent stimulation of adenylate cyclase (Wilson RJ et al, 2004).
Equation: PGE2 [extracellular region] + PTGER2,PTGER4 [plasma membrane] => PTGER2,PTGER4:PGE2 [plasma membrane]
Where:
  PTGER2,PTGER4 = any of PTGER2, PTGER4
  PTGER2,PTGER4:PGE2 = complex of PGE2, PTGER2,PTGER4
PMID: 8078484, 7532011, 8163486, 15464062

4. PTGFR binds PTGFR agonists
The prostaglandin F receptor (PTGFR) is a prostenoid receptor based on its ability, upon activation by prostaglandin F2α, to contract certain smooth muscle and smooth muscle-containing tissues such as those of the uterus and the eye. PTGFR is highly expressed in the uterine myometrium, the eye and the ovaries. PTGFR agonists (Abramovitz et al. 2000, Sharif et al. 2001, 2002, Neuschäfer-Rube et al. 2003) are primarily used to treat ocular hypertension and gluacoma, as well as eyelash hypotrichosis due to the autoimmune disease alopecia areata. The free acid forms of bimatoprost, latanoprost, tafluprost and travoprost (fluprostenol) are the active forms which are indicated for glaucoma and ocular hypertension. Latanoprostene bunod is a NO-donating analogue of the prostaglandin F2α agonist latanoprost (isopropyl ester) and benefits from the additive hypotensive actions of both the prostaglandin agonist and NO (determined in preclinical models, Kraus et al. 2011). Latanoprostene bunod is the first NO-donating prostaglandin analogue to be granted FDA marketing approval (Kaufman 2017, Fingeret et al. 2019).
Equation: PTGFR [plasma membrane] + PTGFR agonists [extracellular region] => PTGFR:PTGFR agonists [plasma membrane]
Where:
  PTGFR agonists = any of LS-181817, PHXA85, NCX-116, tafluprost acid, fluprostenol
  LS-181817 = bimatoprost (free acid form) [Guide to Pharmacology:1959]
  PHXA85 = latanoprost (free acid form) [Guide to Pharmacology:1960]
  NCX-116 = latanoprostene bunod [Guide to Pharmacology:9635]
  tafluprost acid = tafluprost acid [Guide to Pharmacology:7452]
  fluprostenol = fluprostenol [Guide to Pharmacology:1940]
  PTGFR:PTGFR agonists = complex of PTGFR, PTGFR agonists
PMID: 21396362, 10634944, 12519077, 30614563, 11740958, 12222762, 28234563

5. DP1 receptor can bind PGD2
DP1 is a G-protein-coupled receptor encoded by the PTGDR gene (Boie Y et al, 1995). Its activity is mainly mediated by the G protein alpha s subunit that stimulates adenylate cyclase resulting in an elevation of intracellular cAMP and Ca2+ (Seiler S et al, 1990).
Equation: PTGDR [plasma membrane] + PGD2 [extracellular region] => PTGDR:PGD2 [plasma membrane]
Where:
  PGD2 = prostaglandin D2(1-)
  PTGDR:PGD2 = complex of PTGDR, PGD2
PMID: 2171039, 7642548

6. TP receptor can bind thromboxane
Thromboxane (TBXA2) is a potent stimulator for platelet aggregation and clot formation and also plays a role in vascular tone. The thromboxane receptor TP (Hirata et al. 1991) is found on the surface of vascular endothelium, platelets and in the placenta. Once bound to its ligand, TP's effects are mediated via coupling to G q/11 activation of a phosphatidylinositol-calcium second messenger system (Kinsella BT et al, 1997). TP signaling also involves G12/13 signaling; selective activation of G12/13 results in dense granule release in a mechanism that is independent of Gq/phospholipase C. The downstream mechanism for this is thought to be RhoA mediated activation of PKCdelta, as PAR-mediated dense granule release is inhibited if RhoA is blocked, and RhoA regulates PKCdelta T505 phosphorylation (Jin et al. 2009).
Equation: TXA2 [extracellular region] + TBXA2R [plasma membrane] => TBXA2R:TXA2 [plasma membrane]
Where:
  TXA2 = thromboxane A2(1-)
  TBXA2R:TXA2 = complex of TXA2, TBXA2R
PMID: 19073150, 1825698, 9152406
Leads on, in another pathway, to: Activated TP receptor binds G-protein G13 (in Thromboxane signalling through TP receptor); Activated TP receptor binds G-proten Gq (in Thromboxane signalling through TP receptor); Liganded G12/13-activating GPCRs bind inactive heterotrimeric G-protein G12/13 (in G alpha (12/13) signalling events)

7. DP2 receptor can bind PGD2
G protein-coupled receptor 44 (GPR44) is a GPCR that has recently been found to belong to the prostanoid receptor family and named DP2 (CRTH2) (Marchese A et al, 1999). The effects of PGD2 bound to the receptor are mediated by coupling with the G protein alpha i/o subunit which inhibits cAMP production (Sawyer N et al, 2002).
Equation: PGD2 [extracellular region] + PTGDR2 [plasma membrane] => PTGDR2:PGD2 [plasma membrane]
Where:
  PTGDR2:PGD2 = complex of PGD2, PTGDR2
PMID: 10036181, 12466225

8. PTGFR binds PGF2a
Prostaglandin F receptor (FP) is a GPCR for Prostaglandin F2alpha and is encoded by the PTGFR gene (Abramovitz M et al, 1994). Main effects of prostaglandin binding to the receptor are uterine contraction and bronchoconstriction. These effects are mediated by coupling with the G protein alpha q/11 subunit which activates a phosphatidylinositol-calcium second messenger system (Carrasco MP et al, 1997).
Equation: PGF2a [extracellular region] + PTGFR [plasma membrane] => PTGFR:PGF2a [plasma membrane]
Where:
  PGF2a = prostaglandin F2alpha(1-)
  PTGFR:PGF2a = complex of PGF2a, PTGFR
PMID: 9462300, 8300593

9. IP receptor can bind prostacyclin
Prostacyclin (PGI2) prevents formation of the platelet plug involved in primary hemostasis (a part of blood clot formation) and is an effective vasodilator. Binding to its receptor (IP, PTGIR) (Boie et al. 1994) allows coupling to and activation of the G protein alpha s subunit, which leads to activation of cAMP and increase in protein kinase A (PKA) activity (Schwaner et al. 1995).
Equation: PTGIR [plasma membrane] + PGI2 [extracellular region] => PTGIR:PGI2 [plasma membrane]
Where:
  PGI2 = prostaglandin I2(1-)
  PTGIR:PGI2 = complex of PTGIR, PGI2
PMID: 7514139, 12446735, 7512962, 2474350, 7532011
Leads on, in another pathway, to: ADORA2B:Ade-Rib binds heterometric G-protein Gs (in ADORA2B mediated anti-inflammatory cytokines production); Activated prostacyclin receptor binds G-protein Gs (in Prostacyclin signalling through prostacyclin receptor); Liganded Gs-activating GPCRs bind inactive heterotrimeric Gs (in G alpha (s) signalling events)

Genes (9): PTGDR, PTGDR2, PTGER1, PTGER2, PTGER3, PTGER4, PTGFR, PTGIR, TBXA2R